EC 2.3.1.39: [acyl-carrier-protein] S-malonyltransferase (BRENDA) (part 3 of 4)
Reaction: malonyl-CoA + an [acyl-carrier protein] = CoA + a malonyl-[acyl-carrier protein]

Protein in Synechocystis sp.: fabD (P73242) (gene fabD or slr2023) [Liu 2013, Liu 2015]
Reaction and mechanism in Synechocystis sp.: malonyl-CoA + an [acyl-carrier protein] = CoA + a malonyl-[acyl-carrier protein] (residues Arg113, Ser88 and His188 constitute the enzyme's catalytic triad, catalytic mechanism, detailed overview. Malonyl-CoA binds to MCAT, involving Ser88, Arg113, Met117 and Phe187. The second step forming an ACP-MCAT-malonyl intermediate is rate-limiting instead of the malonyl-CoA-MCAT intermediate formed in the first step. His87, Arg113 and Ser88 render different contributions for the two intermediates) [Liu 2015]
Natural substrates and products in Synechocystis sp.: malonyl-CoA + an [acyl-carrier protein] -> CoA + a malonyl-[acyl-carrier protein] [Liu 2013, Liu 2015]
Function in Synechocystis sp.: residues Arg113, Ser88 and His188 constitute cthe enzyme's atalytic triad. Structure homology modeling by molecular replacement using the enzyme from Escherichia coli, PDB: 1MLA, as a search model [Liu 2015]
Variants in Synechocystis sp.: F187A (site-directed mutagenesis, the mutant shows loss of about 65-70% activity compared to the wild-type enzyme) [Liu 2015]; H188A (site-directed mutagenesis, inactive mutant) [Liu 2015]; H87A (site-directed mutagenesis, the mutant shows loss of about 80% activity compared to the wild-type enzyme) [Liu 2015]; Q10A (site-directed mutagenesis, the mutant shows loss of about 70% activity compared to the wild-type enzyme) [Liu 2015]; R113A (site-directed mutagenesis, inactive mutant) [Liu 2015]; S88T (site-directed mutagenesis, the mutant initializes the reaction by H87 deprotonating S88T which is different from the wild-type, loss of 10% activity compared to the wild-type enzyme) [Liu 2015]; T56A (site-directed mutagenesis, the mutant shows loss of about 60% activity compared to the wild-type enzyme) [Liu 2015]
Crystal structure in Synechocystis sp.: purified recombinant enzyme, X-ray diffraction structure determination and analysis [Liu 2013]
Cloning in Synechocystis sp.: gene fabD or slr2023, DNA and amino acid sequence determination and analysis, cloning in Escherichia coli strain DH5alpha, recombinant expression of the His6-tagged enzyme in Escherichia coli strain BL21 (DE3) [Liu 2013]; gene fabD, recombinant expression of wild-type and mutant enzymes in Escherichia coli strain BL21(DE3) [Liu 2015]
Purification in Synechocystis sp.: recombinant His6-tagged enzyme from Escherichia coli strain BL21 (DE3) by nickel affinity chromatography and gel filtration to over 95% purity [Liu 2013]
Names used in Synechocystis sp.: malonyl-coenzymeA:acyl-carrier protein transacylase [Liu 2013]; MCAT [Liu 2013, Liu 2015]; malonyl-coenzyme A: acyl-carrier protein transacylase [Liu 2015]

Protein in Trichormus variabilis: studied in [Stapleton 1984]
Reaction and mechanism in Trichormus variabilis: malonyl-CoA + an [acyl-carrier protein] = CoA + a malonyl-[acyl-carrier protein] (mechanism, kinetic studies) [Stapleton 1984]
Substrates and products in Trichormus variabilis: malonyl-CoA + acyl-carrier protein -> CoA + malonyl-[acyl-carrier protein] (via stable covalent malonyl-enzyme intermediate) [Stapleton 1984]
Inhibitors (-) in Trichormus variabilis: CoA (kinetics) [Stapleton 1984]
Ki in Trichormus variabilis: 0.009 mM for CoA (with respect to acyl carrier protein) [Stapleton 1984]; 0.015 mM for CoA (with respect to malonyl-CoA) [Stapleton 1984]
KM in Trichormus variabilis: 0.3 mM for malonyl-CoA (sequential mechanism) [Stapleton 1984]; 0.4 mM for malonyl-CoA (ping-pong mechanism) [Stapleton 1984]; 0.4 mM for acyl-carrier protein (sequential mechanism) [Stapleton 1984]; 0.6 mM for acyl-carrier protein (ping-pong mechanism) [Stapleton 1984]
Specific activity in Trichormus variabilis: 0.1541 µmol/min/mg (purified enzyme) [Stapleton 1984]
Molecular weight in Trichormus variabilis: 36000 Da (HPLC gel filtration) [Stapleton 1984]
pH optimum in Trichormus variabilis: 8.5 (higher activity in Tris buffer than in potassium phosphate buffer) [Stapleton 1984]
Temperature optimum in Trichormus variabilis: 25 °C (assay at) [Stapleton 1984]
Thermal stability in Trichormus variabilis: 80 °C (inactivation after 20 min) [Stapleton 1984]
Storage in Trichormus variabilis: -20°C, frozen in liquid nitrogen, several months [Stapleton 1984]
Purification in Trichormus variabilis: ammonium sulfate fractionation and DEAE-cellulose [Stapleton 1984]

Protein in Eimeria tenella: studied in [Sun 2012]
Substrates and products in Eimeria tenella: malonyl-CoA + acyl-carrier protein -> CoA + malonyl-[acyl-carrier protein] (alpha-ketoglutarate dehydrogenase (KDH)-coupled assay system is used: KDH-dependent consumption of coenzyme A (CoA) generated by MCAT is accompanied by a reduction of nicotinamide adenine dinucleotide (NAD+) to NADH) [Sun 2012]
Inhibitors (-) in Eimeria tenella: corytuberine [Sun 2012]
IC50 in Eimeria tenella: 0.01647 mM for corytuberine (pH 6.8, 28°C) [Sun 2012]
KM in Eimeria tenella: 0.0228 mM for malonyl-CoA (pH 6.8, 28°C) [Sun 2012]
Function in Eimeria tenella: malfunction (functional replacement of the fabD gene with amber mutation of Escherichia coli temperature-sensitive LA2-89 strain by Eimeria tenella EtMCAT demonstrates that EcFabD and EtMCAT perform the same biochemical function) [Sun 2012]
Localisation in Eimeria tenella: apicoplast [Sun 2012]
Post-translational modification in Eimeria tenella: proteolytic modification (computer analysis predicts that EtMCAT protein contains a 20 aa N-terminal signal peptide plus 37 aa transit peptide for targeting and translocating into the apicoplast) [Sun 2012]
Molecular weight in Eimeria tenella: 38800 Da (calculated from cDNA) [Sun 2012]
pH optimum in Eimeria tenella: 6.8 (assay at) [Sun 2012]
Temperature optimum in Eimeria tenella: 28 °C (assay at) [Sun 2012]
Cloning in Eimeria tenella: expressed in Escherichia coli [Sun 2012]
Names used in Eimeria tenella: EtMCAT [Sun 2012]; FabD [Sun 2012]; malonyl-CoA:acyl carrier protein transacylase [Sun 2012]

Protein in Pseudomonas putida: mdcH (Q9Z447) [Chohnan 1998]
Substrates and products in Pseudomonas putida: acetoacetyl-CoA + acyl-carrier protein -> CoA + acetoacetyl-[acyl-carrier protein] [Chohnan 1998]; butanoyl-CoA + acyl-carrier protein -> CoA + butanoyl-[acyl-carrier protein] [Chohnan 1998]; malonyl-CoA + acyl-carrier protein -> CoA + malonyl-[acyl-carrier protein] [Chohnan 1998]; methylmalonyl-CoA + acyl-carrier protein -> CoA + methylmalonyl-[acyl-carrier protein] [Chohnan 1998]; propionyl-CoA + acyl-carrier protein -> CoA + propionyl-[acyl-carrier protein] [Chohnan 1998]
Subunits in Pseudomonas putida: pentamer (malonate decarboxylase holoenzyme is a heteropentamer, the active form: 1 * 60000, alpha-subunit, plus 1 * 33000, beta-subunit, plus 1 * 28000, gamma subunit, plus 1 * 13000, delta-subunit, plus 1 * 30000, epsilon-subunit. The epsilon subunit functions as malonyl-CoA:ACP transacylase) [Chohnan 1998]
Molecular weight in Pseudomonas putida: 13000 Da (malonate decarboxylase holoenzyme is a heteropentamer, the active form: 1 * 60000, alpha-subunit, plus 1 * 33000, beta-subunit, plus 1 * 28000, gamma subunit, plus 1 * 13000, delta-subunit, plus 1 * 30000, epsilon-subunit. The epsilon subunit functions as malonyl-CoA:ACP transacylase) [Chohnan 1998]; 28000 Da (malonate decarboxylase holoenzyme is a heteropentamer, the active form: 1 * 60000, alpha-subunit, plus 1 * 33000, beta-subunit, plus 1 * 28000, gamma subunit, plus 1 * 13000, delta-subunit, plus 1 * 30000, epsilon-subunit. The epsilon subunit functions as malonyl-CoA:ACP transacylase) [Chohnan 1998]; 30000 Da (malonate decarboxylase holoenzyme is a heteropentamer, the active form: 1 * 60000, alpha-subunit, plus 1 * 33000, beta-subunit, plus 1 * 28000, gamma subunit, plus 1 * 13000, delta-subunit, plus 1 * 30000, epsilon-subunit. The epsilon subunit functions as malonyl-CoA:ACP transacylase) [Chohnan 1998]; 33000 Da (malonate decarboxylase holoenzyme is a heteropentamer, the active form: 1 * 60000, alpha-subunit, plus 1 * 33000, beta-subunit, plus 1 * 28000, gamma subunit, plus 1 * 13000, delta-subunit, plus 1 * 30000, epsilon-subunit. The epsilon subunit functions as malonyl-CoA:ACP transacylase) [Chohnan 1998]; 60000 Da (malonate decarboxylase holoenzyme is a heteropentamer, the active form: 1 * 60000, alpha-subunit, plus 1 * 33000, beta-subunit, plus 1 * 28000, gamma subunit, plus 1 * 13000, delta-subunit, plus 1 * 30000, epsilon-subunit. The epsilon subunit functions as malonyl-CoA:ACP transacylase) [Chohnan 1998]; 130000 Da (gel filtration, inactive form of malonate decarboxylase) [Chohnan 1998]; 165000 Da (gel filtration, active form of malonate decarboxylase) [Chohnan 1998]

Protein in Schizochytrium sp.: S4TYX4 (gene fabD) [Cheng 2013]
Natural substrates and products in Schizochytrium sp.: malonyl-CoA + an [acyl-carrier protein] -> CoA + a malonyl-[acyl-carrier protein] [Cheng 2013]
KM in Schizochytrium sp.: 0.01733 mM for malonyl-CoA (recombinant enzyme, pH 6.8, temperature not specified in the publication) [Cheng 2013]
Function in Schizochytrium sp.: metabolism (key enzyme in fatty acid biosynthesis) [Cheng 2013]
Localisation in Schizochytrium sp.: the ScTIOMCAT protein contains no N-terminal signal peptide [Cheng 2013]
Subunits in Schizochytrium sp.: x * 68000, recombinant GST-tagged enzyme, SDS-PAGE, x * 41500, about, sequence calculation [Cheng 2013]
Molecular weight in Schizochytrium sp.: 41500 Da (x * 68000, recombinant GST-tagged enzyme, SDS-PAGE, x * 41500, about, sequence calculation) [Cheng 2013]; 68000 Da (x * 68000, recombinant GST-tagged enzyme, SDS-PAGE, x * 41500, about, sequence calculation) [Cheng 2013]
pH optimum in Schizochytrium sp.: 6.8 (assay at) [Cheng 2013]
pI in Schizochytrium sp.: 6.03 (sequence calculation) [Cheng 2013]
Cloning in Schizochytrium sp.: gene fabD, DNA and amino acid sequence determination and analysis, phylogenetic analysis, functional recombinant overexpression of GST-tagged enzyme in Saccharomyces cereviseae strain INVScl significantly increasing the MCAT activity, without negative effects on the growth rate of the host strain [Cheng 2013]
Purification in Schizochytrium sp.: recombinant GST-tagged enzyme from Saccharomyces cereviseae strain INVScl by glutathione affinity chromatoography [Cheng 2013]
Names used in Schizochytrium sp.: malonyl-CoA:acyl-carrier protein transacylase [Cheng 2013]; MCAT [Cheng 2013]

Protein in Escherichia coli K-12: gene fabD [Molnos 2003]
Natural substrates and products in Escherichia coli K-12: malonyl-CoA + [acyl-carrier protein] -> CoA + malonyl-[acyl-carrier protein] (key enzyme in fatty acid synthesis; product: malonyl-[acyl-carrier protein] is the key building block for de novo fatty acid synthesis) [Molnos 2003]
Substrates and products in Escherichia coli K-12: malonyl-CoA + [acyl-carrier protein] -> CoA + malonyl-[acyl-carrier protein] (transfer to the free thiol group of the phosphopantetheine arm of the [acyl-carrier protein]) [Molnos 2003]; development of a continuous fluorometric coupled assay method in microplates by coupling of the enzyme to alpha-ketoglutarate dehydrogenase consuming CoA, overview [Molnos 2003]
KM in Escherichia coli K-12: 0.019 mM for malonyl-CoA (pH 6.8, 28°C, recombinant enzyme) [Molnos 2003]
pH optimum in Escherichia coli K-12: 6.8 (assay at) [Molnos 2003]
Temperature optimum in Escherichia coli K-12: 28 °C (assay at) [Molnos 2003]
Cloning in Escherichia coli K-12: from K-12 strain MC4100, overexpression in strain M15 [Molnos 2003]
Purification in Escherichia coli K-12: recombinant enzyme from strain M15 [Molnos 2003]
Application in Escherichia coli K-12: diagnostics (coupled enzyme assay can be used in development and optimization of small-molecule inhibitors for antibacterial therapy) [Molnos 2003]
Names used in Escherichia coli K-12: FabD [Molnos 2003]; malonyl-CoA:acyl carrier protein transacylase [Molnos 2003]; MCAT [Molnos 2003]

Protein in Streptococcus pneumoniae: studied in [Hong 2010b]
Substrates and products in Streptococcus pneumoniae: malonyl-CoA + acyl-carrier protein -> CoA + malonyl-[acyl-carrier protein] (alpha-ketoglutarate dehydrogenase (KDH)-coupled assay system is used: KDH-dependent consumption of coenzyme A (CoA) generated by MCAT is accompanied by a reduction of nicotinamide adenine dinucleotide (NAD+) to NADH) [Hong 2010b]
Variants in Streptococcus pneumoniae: F198S (mutant shows a reduction in activity) [Hong 2010b]; H199A (mutant shows a drastic reduction in activity) [Hong 2010b]; L89A (mutant shows almost the same activity as wild-type) [Hong 2010b]; N158A (mutant shows almost the same activity as wild-type) [Hong 2010b]; R115A (mutant shows a reduction in activity) [Hong 2010b]
pH optimum in Streptococcus pneumoniae: 6.8 (assay at) [Hong 2010b]
Crystal structure in Streptococcus pneumoniae: crystal structures of MCAT from Staphylococcus aureus and Streptococcus pneumoniae are determined at 1.46 and 2.1 A resolution, respectively [Hong 2010b]
Cloning in Streptococcus pneumoniae: expressed in Escherichia coli [Hong 2010b]
Names used in Streptococcus pneumoniae: malonyl-CoA-acyl carrier protein transacylase [Hong 2010b]; SpnMCAT [Hong 2010b]

Protein in Acinetobacter baumannii: V5VFX0 [Lee 2018]
Natural substrates and products in Acinetobacter baumannii: malonyl-CoA + an [acyl-carrier protein] -> CoA + a malonyl-[acyl-carrier protein] [Lee 2018]
Inhibitors (-) in Acinetobacter baumannii: Trifluoperazine [Lee 2018]
Variants in Acinetobacter baumannii: K195A/K200A (the mutation results in a dramatic decrease in acyl-carrier protein binding) [Lee 2018]
Crystal structure in Acinetobacter baumannii: sitting drop vapor diffusion method [Lee 2018]; sitting drop vapor diffusion method, using 1.4 M ammonium tartrate dibasic and 0.1 M Tris (pH 8.5) [Lee 2018]
Cloning in Acinetobacter baumannii: expressed in Escherichia coli BL21(DE3) cells [Lee 2018]; subcloned into NdeI and XhoI sites of the pET28a expression vector, and transformed into Escherichia coli BL21 (DE3) [Lee 2018]
Purification in Acinetobacter baumannii: HiTrap chelating Sepharose column chromatography [Lee 2018]
Names used in Acinetobacter baumannii: FabD [Lee 2018]; malonyl CoA-ACP transacylase [Lee 2018]

Protein in Moraxella catarrhalis: studied in [Kumar 2018]
Natural substrates and products in Moraxella catarrhalis: malonyl-CoA + an [acyl-carrier protein] -> CoA + a malonyl-[acyl-carrier protein] [Kumar 2018]
Inhibitors (-) in Moraxella catarrhalis: apomorphine [Kumar 2018]; boldine [Kumar 2018]; corytuberine [Kumar 2018]; magnoflorine [Kumar 2018]
Function in Moraxella catarrhalis: metabolism (the enzyme is an essential enzyme of the fatty acid synthesis II pathway. It performs initiation reaction to form malonyl-ACP, which is a key building block in fatty acid biosynthesis. Aporphine alkaloids can act as antibacterial agents and possible target of these compounds could be the FabD enzyme) [Kumar 2018]
Application in Moraxella catarrhalis: drug development (the enzyme is a target for developing broad-spectrum antibiotics) [Kumar 2018]
Names used in Moraxella catarrhalis: FabD [Kumar 2018]; malonyl-CoA:ACP transacylase [Kumar 2018]

Protein in Xanthomonas oryzae: fabD (Q5H4I7) [Jung 2008]; studied in [Natarajan 2012]
Crystal structure in Xanthomonas oryzae: to 1.9 A resolution, space group P212121 [Jung 2008]; the crystal structure of malonyl CoA-acyl carrier protein transacylase (XoMCAT) is determined at 2.3 A resolution in complex with N-cyclohexyl-2-aminoethansulfonic acid [Natarajan 2012]
Cloning in Xanthomonas oryzae: expression in Escherichia coli [Jung 2008]; expressed in Escherichia coli [Natarajan 2012]
Names used in Xanthomonas oryzae: FabD [Natarajan 2012]; malonyl CoA-acyl carrier protein transacylase [Natarajan 2012]; XoMCAT [Natarajan 2012]

Protein in Staphylococcus aureus: fabD (Q99UN8) [Hong 2010a, Hong 2010b]
Substrates and products in Staphylococcus aureus: malonyl-CoA + acyl-carrier protein -> CoA + malonyl-[acyl-carrier protein] (alpha-ketoglutarate dehydrogenase (KDH)-coupled assay system is used: KDH-dependent consumption of coenzyme A (CoA) generated by MCAT is accompanied by a reduction of nicotinamide adenine dinucleotide (NAD+) to NADH) [Hong 2010b]
pH optimum in Staphylococcus aureus: 6.8 (assay at) [Hong 2010b]
Crystal structure in Staphylococcus aureus: 1.2 A resolution [Hong 2010a]; crystal structures of MCAT from Staphylococcus aureus and Streptococcus pneumoniae are determined at 1.46 and 2.1 A resolution, respectively. In the SaMCAT structure, the N-terminal expression peptide of a neighboring molecule running in the opposite direction of malonyl-CoA makes extensive interactions with the highly conserved Gly-Gln-Gly-Ser-Gln stretch, suggesting a new design platform [Hong 2010b]
Cloning in Staphylococcus aureus: expression in Escherichia coli [Hong 2010a]; expressed in Escherichia coli [Hong 2010b]
Names used in Staphylococcus aureus: malonyl-CoA-acyl carrier protein transacylase [Hong 2010b]; SaMCAT [Hong 2010b]

Protein in Klebsiella pneumoniae: mdcH (O32717) [Hoenke 1999]
Substrates and products in Klebsiella pneumoniae: malonyl-CoA + acyl-carrier protein -> CoA + malonyl-[acyl-carrier protein] [Hoenke 1999]; methylmalonyl-CoA + acyl-carrier protein -> CoA + methylmalonyl-[acyl-carrier protein] [Hoenke 1999]; presence of malonyl-CoA:ACP transacylase MdcH is required for catalytic activity of malonate decarboxylase. Substrates for MdcH are malonyl-CoA or methylmalonyl-CoA but not acetyl-CoA. Transfer of the methylmalonyl-residue to the prosthetic group proceeds via the covalent methylmalonyl-MdcH intermediate [Hoenke 1999]
KM in Klebsiella pneumoniae: 0.016 mM for malonyl-CoA (pH 7.5, 37°C) [Hoenke 1999]; 0.016 mM for methylmalonyl-CoA (pH 7.5, 37°C) [Hoenke 1999]
Subunits in Klebsiella pneumoniae: tetramer (malonate decarboxylase consists of the four subunits MdcA, MdcD, MdcE and MdcC in an apparent 1:1:1:1 stoichiometry. The preparation contains substoichiometric amounts of malonyl-CoA:ACP transacylase MdcH comigrating on SDS/PAGE with MdcD) [Hoenke 1999]
Names used in Klebsiella pneumoniae: MdcH [Hoenke 1999]

Protein in Nannochloropsis gaditana: MCAT (S5VRZ9) (gene NgMCAT) [Tian 2013]
Function in Nannochloropsis gaditana: metabolism (malonyl CoA-acyl carrier protein transacylase is closely associated with the FASII pathway of fatty acid biosynthesis) [Tian 2013]
Expression in Nannochloropsis gaditana: down-regulated (the enzyme expression is decreased at low temperature of 15°C. The abundance of the NgMCAT gene transcript at normal temperature of 25°C is more stable than that at 15°C and 35°C) [Tian 2013]; analysis of the abundance of the NgMCAT transcript under different environmental conditions by real-time quantitative PCR expression analysis, profiles, overview [Tian 2013]; up-regulated (nitrate depletion induces the enzyme) [Tian 2013]
Cloning in Nannochloropsis gaditana: gene NgMCAT, DNA and amino acid sequence determination and analysis, phylogenetic analysis, realtime quantitative PCR expression analysis [Tian 2013]
Names used in Nannochloropsis gaditana: malonyl CoA-acyl carrier protein transacylase [Tian 2013]; MCAT [Tian 2013]

Protein in Mycobacterium tuberculosis variant bovis: Karlson and Lessel, ATCC 35734 [Sinha 2004]
Inhibitors (-) in Mycobacterium tuberculosis variant bovis: isoniazid (acts synergistically with trifluoroperazine) [Sinha 2004]; trifluoroperazine (acts as calmodulin-antagonist in animals, inhibits mycobacterial lipid synthesis, acts synergistically with isoniazid) [Sinha 2004]
Variants in Mycobacterium tuberculosis variant bovis: enzyme overexpression in strain BCG confers resistance to trifluoroperazine, but not to isoniazid [Sinha 2004]
Application in Mycobacterium tuberculosis variant bovis: medicine (enzyme is a potential target for antimycobacterial compounds) [Sinha 2004]
Names used in Mycobacterium tuberculosis variant bovis: malonyl coenzyme A:acyl carrier protein transacylase [Sinha 2004]; MCAT [Sinha 2004]

Protein in Schizochytrium sp. MYA1381: A0A345ANG7 [Li 2018]
Natural substrates and products in Schizochytrium sp. MYA1381: malonyl-CoA + an [acyl-carrier protein] -> CoA + a malonyl-[acyl-carrier protein] [Li 2018]
Function in Schizochytrium sp. MYA1381: metabolism (enzyme overexpression can weaken tricarboxylic acid, accelerate glucose absorption by improving membrane fluidity and permeability, and enhance carbon flux to the polyunsaturated fatty acid synthesis. Lipid and polyunsaturated fatty acid concentrations are increased by 10.1 and 24.5% with enzyme overexpression, respectively. Docosahexaenoic acid and eicosapentaenoic acid yield are enhanced 81.5 and 172.5%, respectively) [Li 2018]; metabolism (lipid and polyunsaturated fatty acid concentration are increased by 10.1 and 24.5% with malonyl-CoA: ACP transacylase overexpression, respectively. The intracellular tricarboxylic acid cycle is weakened and glucose absorption is accelerated in the engineered strain. In the mevalonate pathway, intracellular carotene content is decreased, and the carbon flux is redirected toward synthesis of polyunsaturated fatty acid) [Li 2018]
Application in Schizochytrium sp. MYA1381: synthesis (an effective metabolic engineering strategy for industrial polyunsaturated fatty acid production is provided) [Li 2018]
Names used in Schizochytrium sp. MYA1381: malonyl-CoA: ACP transacylase [Li 2018]; MAT [Li 2018]

Protein in Streptomyces glaucescens: produces tetracenomicin C [Summers 1995]
Natural substrates and products in Streptomyces glaucescens: the enzyme is responsible for charging the tetracenomycin M acyl-carrier-protein with malonate in vivo, a key step in the synthesis of the deca(polyketide) precursor of tetracenomycin C. This implies the existence of a functional connection between fatty acid and polyketide metabolism in this bacterium [Summers 1995]
Substrates and products in Streptomyces glaucescens: malonyl-CoA + acyl-carrier protein -> CoA + malonyl-[acyl-carrier protein] (the recombinant enzyme is able to use E. coli acyl-carrier-protein, Streptomyces glaucescens acyl-carrier-protein as well as the tetracenomycin M acyl-carrier-protein component of the tetracenomycin type II polyketide synthase) [Summers 1995]; malonyl-CoA + acyl-carrier protein -> CoA + malonyl-[acyl-carrier protein] (characterization of acyl-carrier protein) [Summers 1995]
pH optimum in Streptomyces glaucescens: 8 (assay at) [Summers 1995]
Cloning in Streptomyces glaucescens: expression of the enzyme gene in Escherichia coli [Summers 1995]

Protein in Nannochloropsis oceanica: studied in [Chen 2017]
Natural substrates and products in Nannochloropsis oceanica: malonyl-CoA + an [acyl-carrier protein] -> CoA + a malonyl-[acyl-carrier protein] [Chen 2017]
Function in Nannochloropsis oceanica: physiological function (enzyme overexpressing Nannochloropsis oceanica shows a higher growth rate and photosynthetic efficiency. Enzyme overexpression significantly alters the fatty acid composition. The levels of myristic acid, palmitic acid and palmitoleic acid tended to increase. The composition of eicosapentaenoic acid increases by 8% in transformed lines compared with wild type) [Chen 2017]
Localisation in Nannochloropsis oceanica: chloroplast [Chen 2017]
Names used in Nannochloropsis oceanica: malonyl CoA-acyl carrier protein transacylase [Chen 2017]; MCAT [Chen 2017]

Protein in Helicobacter pylori: fabD (Q56S05) [Zhang 2007]
Crystal structure in Helicobacter pylori: crystal structure of HpMCAT at 2.5 A resolution is shown. HpMCAT has a compact folding composed of a large subdomain with a similar core as in alpha/beta hydrolases, and a similar ferredoxin-like small subdomain as in acylphosphatases [Zhang 2007]
Cloning in Helicobacter pylori: expressed as a His-tagged fusion protein in Escherichia coli [Zhang 2007]
Names used in Helicobacter pylori: HpMCAT [Zhang 2007]; malonyl CoA-acyl carrier protein transacylase [Zhang 2007]

Protein in Clostridium acetobutylicum / Streptomyces avermitilis: studied in [Zhang 2012]
Function in Clostridium acetobutylicum / Streptomyces avermitilis: malfunction (the effect of overexpressing four different malonyl transacylases on fatty acid production is evaluated in an Escherichia coli fatty acid overproducing strain ML103(pXZ18). The strain carrying an acyl-ACP TE gene and a fabD gene from Escherichia coli, Streptomyces avermitilis MA-4680, or Streptomyces coelicolor A3 produce more free fatty acid than the control strain, whereas the strain carrying an acyl-ACP TE gene and a fabD gene from Clostridium acetobutylicum ATCC 824 produce similar quantity of free fatty acid as the control strain) [Zhang 2012]
Names used in Clostridium acetobutylicum / Streptomyces avermitilis: FabD [Zhang 2012]; malonyl-CoA:acyl carrier protein transacylase [Zhang 2012]; MCT [Zhang 2012]

Protein in Euglena gracilis: Z [Hendren 1980]
Substrates and products in Euglena gracilis: malonyl-CoA + acyl-carrier protein -> CoA + malonyl-[acyl-carrier protein] (via stable covalent malonyl-enzyme intermediate) [Hendren 1980]
Temperature optimum in Euglena gracilis: 25 °C (assay at) [Hendren 1980]
Purification in Euglena gracilis: partial [Hendren 1980]

Protein in Pseudomonas aeruginosa: studied in [Kutchma 1999]
Substrates and products in Pseudomonas aeruginosa: malonyl-CoA + acyl-carrier protein -> CoA + malonyl-[acyl-carrier protein] (characterization of acyl-carrier protein) [Kutchma 1999]
Cloning in Pseudomonas aeruginosa: cloning and sequencing of the enzyme gene, expressed in Escherichia coli BL21 [Kutchma 1999]
Purification in Pseudomonas aeruginosa: purification of the enzyme as a hexahistidine fusion protein [Kutchma 1999]

Protein in Carthamus tinctorius: safflower [Shimakata 1982, Shimakata 1983]
Substrates and products in Carthamus tinctorius: malonyl-CoA + acyl-carrier protein -> CoA + malonyl-[acyl-carrier protein] (via stable covalent malonyl-enzyme intermediate) [Shimakata 1982, Shimakata 1983]
Source tissue in Carthamus tinctorius: seed [Shimakata 1982, Shimakata 1983]

References:
[Chohnan 1998] Chohnan, S.; Fujio, T.; Takaki, T.; Yonekura, M.; Nishihara, H.; Takamura, Y. Malonate decarboxylase of Pseudomonas putida is composed of five subunits (1998), FEMS Microbiol. Lett., 169, 37-43.
[Shimakata 1982] Shimakata, T.; Stumpf, P.K. The procaryotic nature of the fatty acid synthetase of developing Carthamus tinctorius L. (Safflower) seeds (1982), Arch. Biochem. Biophys., 217, 144-154.
[Shimakata 1983] Shimakata, T.; Stumpf, P.K. The purification and function of acetyl coenzyme A:acyl carrier protein transacylase (1983), J. Biol. Chem., 258, 3592-3598.
[Hendren 1980] Hendren, R.W.; Bloch, K. Fatty acid synthetases from Euglena gracilis. Separation of component activities of the ACP-dependent fatty acid synthetase and partial purification of the beta-ketoacyl-ACP synthetase (1980), J. Biol. Chem., 255, 1504-1508.
[Stapleton 1984] Stapleton, S.R.; Jaworski, J.G. Characterization and purification of malonyl-coenzyme A:[acyl-carrier protein] transacylases from spinach and Anabaena variabilis (1984), Biochim. Biophys. Acta, 794, 240-248.
[Kutchma 1999] Kutchma, A.J.; Hoang, T.T.; Schweizer, H.P. Characterization of a Pseudomonas aeruginosa fatty acid biosynthetic gene cluster: purification of acyl carrier protein (ACP) and malonyl-coenzyme A:ACP transacylase (FabD) (1999), J. Bacteriol., 181, 5498-5504.
[Summers 1995] Summers, R.G.; Ali, A.; Shen, B.; Wessel, W.A.; Hutchinson, C.R. Malonyl-coenzyme A:acyl carrier protein acyltransferase of Streptomyces glaucescens: a possible link between fatty acid and polyketide biosynthesis (1995), Biochemistry, 34, 9389-9402.
[Molnos 2003] Molnos, J.; Gardiner, R.; Dale, G.E.; Lange, R. A continuous coupled enzyme assay for bacterial malonyl-CoA:acyl carrier protein transacylase (FabD) (2003), Anal. Biochem., 319, 171-176.
[Sinha 2004] Sinha, I.; Dick, T. Role for malonyl coenzyme A:acyl carrier protein transacylase (MCAT) in the growth-inhibitory effect of the calmodulin antagonist trifluoperazine in Mycobacterium bovis BCG (2004), J. Antimicrob. Chemother., 53, 1072-1075.
[Hoenke 1999] Hoenke, S.; Dimroth, P. Formation of catalytically active acetyl-S-malonate decarboxylase requires malonyl-coenzyme A:acyl carrier protein transacylase as auxiliary enzyme [corrected] (1999), Eur. J. Biochem., 259, 181-187.
[Zhang 2007] Zhang, L.; Liu, W.; Xiao, J.; Hu, T.; Chen, J.; Chen, K.; Jiang, H.; Shen, X. Malonyl-CoA: acyl carrier protein transacylase from Helicobacter pylori: Crystal structure and its interaction with acyl carrier protein (2007), Protein Sci., 16, 1184-1192.
[Jung 2008] Jung, J.W.; Natarajan, S.; Kim, H.; Ahn, Y.J.; Kim, S.; Kim, J.G.; Lee, B.M.; Kang, L.W. Cloning, expression, crystallization and preliminary X-ray crystallographic analysis of malonyl-CoA-acyl carrier protein transacylase (FabD) from Xanthomonas oryzae pv. oryzae (2008), Acta Crystallogr. Sect. F, 64, 1143-1145.
[Hong 2010a] Hong, S.K.; Kim, K.H.; Kim, E.E. Cloning, purification, crystallization and preliminary X-ray crystallographic analysis of MCAT from Staphylococcus aureus (2010), Acta Crystallogr. Sect. F, 66, 20-22.
[Zhang 2012] Zhang, X.; Agrawal, A.; San, K.Y. Improving fatty acid production in Escherichia coli through the overexpression of malonyl coA-acyl carrier protein transacylase (2012), Biotechnol. Prog., 28, 60-65.
[Hong 2010b] Hong, S.K.; Kim, K.H.; Park, J.K.; Jeong, K.W.; Kim, Y.; Kim, E.E. New design platform for malonyl-CoA-acyl carrier protein transacylase (2010), FEBS Lett., 584, 1240-1244.
[Sun 2012] Sun, M.; Zhu, G.; Qin, Z.; Wu, C.; Lv, M.; Liao, S.; Qi, N.; Xie, M.; Cai, J. Functional characterizations of malonyl-CoA:acyl carrier protein transacylase (MCAT) in Eimeria tenella (2012), Mol. Biochem. Parasitol., 184, 20-28.
[Natarajan 2012] Natarajan, S.; Kim, J.K.; Jung, T.K.; Doan, T.T.; Ngo, H.P.; Hong, M.K.; Kim, S.; Tan, V.P.; Ahn, S.J.; Lee, S.H.; Han, Y.; Ahn, Y.J.; Kang, L.W. Crystal structure of malonyl CoA-Acyl carrier protein transacylase from Xanthomanous oryzae pv. oryzae and its proposed binding with ACP (2012), Mol. Cells, 33, 19-25.
[Liu 2013] Liu, Y.; Zhang, Y.; Cao, X.; Xue, S. Cloning, purification, crystallization and preliminary X-ray crystallographic analysis of MCAT from Synechocystis sp. PCC 6803 (2013), Acta Crystallogr. Sect. F, 69, 1256-1259.
[Liu 2015] Liu, Y.; Feng, Y.; Wang, Y.; Li, X.; Cao, X.; Xue, S. Structural and biochemical characterization of MCAT from photosynthetic microorganism Synechocystis sp. PCC 6803 reveal its stepwise catalytic mechanism (2015), Biochem. Biophys. Res. Commun., 457, 398-403.
[Tian 2013] Tian, J.; Zheng, M.; Yang, G.; Zheng, L.; Chen, J.; Yang, B. Cloning and stress-responding expression analysis of malonyl CoA-acyl carrier protein transacylase gene of Nannochloropsis gaditana (2013), Gene, 530, 33-38.
[Cheng 2013] Cheng, R.; Ge, Y.; Yang, B.; Zhong, X.; Lin, X.; Huang, Z. Cloning and functional analysis of putative malonyl-CoA:acyl-carrier protein transacylase gene from the docosahexaenoic acid-producer Schizochytrium sp. TIO1101 (2013), World J. Microbiol. Biotechnol., 29, 959-967.
[Lee 2018] Lee, W.; Park, J.; Balasubramanian, P.; Kim, Y. Elucidation of the crystal structure of FabD from the multidrug-resistant bacterium Acinetobacter baumannii (2018), Biochem. Biophys. Res. Commun., 505, 208-214 .
[Kumar 2018] Kumar, V.; Sharma, A.; Pratap, S.; Kumar, P. Biophysical and in silico interaction studies of aporphine alkaloids with malonyl-CoA ACP transacylase (FabD) from drug resistant Moraxella catarrhalis (2018), Biochimie, 149, 18-33 .
[Chen 2017] Chen, J.W.; Liu, W.J.; Hu, D.X.; Wang, X.; Balamurugan, S.; Alimujiang, A.; Yang, W.D.; Liu, J.S.; Li, H.Y. Identification of a malonyl CoA-acyl carrier protein transacylase and its regulatory role in fatty acid biosynthesis in oleaginous microalga Nannochloropsis oceanica (2017), Biotechnol. Appl. Biochem., 64, 620-626 .
[Li 2018] Li, Z.; Meng, T.; Ling, X.; Li, J.; Zheng, C.; Shi, Y.; Chen, Z.; Li, Z.; Li, Q.; Lu, Y.; He, N. Overexpression of malonyl-CoA ACP transacylase in Schizochytrium sp. to improve polyunsaturated fatty acid production (2018), J. Agric. Food Chem., 66, 5382-5391 .